galanin-like peptide
KEGG ortholog K25482
Symbol: GALP

## Pathways
* Neuroactive ligand-receptor interaction (map04080)

## Genes in model organisms
* Homo sapiens (human): GALP
* Mus musculus (house mouse): Galp
* Rattus norvegicus (rat): Galp
